Type: synthetic organic

Targets:
bromodomain containing 2 [BRD2] (inhibitor, inhibition; pIC50 6.0; human; PMID 24000170)
bromodomain containing 3 [BRD3] (inhibitor, inhibition; pIC50 6.3; human; PMID 24000170)
bromodomain containing 4 [BRD4] (inhibitor, inhibition; pIC50 6.2; human; PMID 24000170)

Ligand: compound 36 [PMID: 24000170]